lipopolysaccharide, Escherichia coli O111 B4 (part 3 of 12)
Mus musculus, Comparative Toxicogenomics Database, MeSH C440499

- Curcumin promotes the reaction [lipopolysaccharide, Escherichia coli O111 B4 results in increased expression of HMOX1 protein] (PMID 25387343)
- Dexamethasone inhibits the reaction [lipopolysaccharide, Escherichia coli O111 B4 results in decreased expression of HMOX1 protein] (PMID 38729284)
- [diallyl disulfide co-treated with lipopolysaccharide, Escherichia coli O111 B4] results in increased expression of HMOX1 protein (PMID 34896185)
- diallyl disulfide promotes the reaction [lipopolysaccharide, Escherichia coli O111 B4 results in increased expression of HMOX1 mRNA] (PMID 34896185)
- forsythiaside inhibits the reaction [lipopolysaccharide, Escherichia coli O111 B4 results in decreased expression of HMOX1 protein] (PMID 38729284)
- manganese chloride promotes the reaction [lipopolysaccharide, Escherichia coli O111 B4 results in increased expression of HMOX1 mRNA] (PMID 21963524)
- manganese chloride promotes the reaction [lipopolysaccharide, Escherichia coli O111 B4 results in increased expression of HMOX1 protein] (PMID 21963524)
- NFE2L2 gene mutant form affects the reaction [Curcumin promotes the reaction [lipopolysaccharide, Escherichia coli O111 B4 results in increased expression of HMOX1 protein]] (PMID 25387343)
- NFE2L2 gene mutant form affects the reaction [phenethyl isothiocyanate promotes the reaction [lipopolysaccharide, Escherichia coli O111 B4 results in increased expression of HMOX1 protein]] (PMID 25387343)
- NFE2L2 gene mutant form inhibits the reaction [Curcumin promotes the reaction [lipopolysaccharide, Escherichia coli O111 B4 results in increased expression of HMOX1 mRNA]] (PMID 25387343)
- NFE2L2 gene mutant form inhibits the reaction [phenethyl isothiocyanate promotes the reaction [lipopolysaccharide, Escherichia coli O111 B4 results in increased expression of HMOX1 mRNA]] (PMID 25387343)
- NFE2L2 protein affects the reaction [diallyl disulfide promotes the reaction [lipopolysaccharide, Escherichia coli O111 B4 results in increased expression of HMOX1 mRNA]] (PMID 34896185)
- NFE2L2 protein affects the reaction [lipopolysaccharide, Escherichia coli O111 B4 results in increased expression of HMOX1 mRNA] (PMID 34896185)
- phenethyl isothiocyanate promotes the reaction [lipopolysaccharide, Escherichia coli O111 B4 results in increased expression of HMOX1 mRNA] (PMID 25387343)
- phenethyl isothiocyanate promotes the reaction [lipopolysaccharide, Escherichia coli O111 B4 results in increased expression of HMOX1 protein] (PMID 25387343)
- pipoxolan promotes the reaction [lipopolysaccharide, Escherichia coli O111 B4 results in increased expression of HMOX1 protein] (PMID 32677756)
- Plant Preparations promotes the reaction [lipopolysaccharide, Escherichia coli O111 B4 results in increased expression of HMOX1 protein] (PMID 24675710)
- PRKN affects the reaction [lipopolysaccharide, Escherichia coli O111 B4 results in increased expression of HMOX1 mRNA] (PMID 21858193)
- bicyclol inhibits the reaction [lipopolysaccharide, Escherichia coli O111 B4 results in increased expression of ICAM1 mRNA] (PMID 38735591)
- Dexamethasone inhibits the reaction [lipopolysaccharide, Escherichia coli O111 B4 results in increased expression of ICAM1 protein] (PMID 25080890)
- lipopolysaccharide, Escherichia coli O111 B4 promotes the reaction [Cadmium Chloride results in increased expression of ICAM1 mRNA] (PMID 7536360)
- [Aluminum co-treated with Copper] inhibits the reaction [lipopolysaccharide, Escherichia coli O111 B4 results in increased expression of IFNB1 mRNA] (PMID 23690655)
- deoxynivalenol inhibits the reaction [lipopolysaccharide, Escherichia coli O111 B4 results in increased expression of IFNB1 mRNA] (PMID 19857559)
- [lipopolysaccharide, Escherichia coli O111 B4 co-treated with Galactose] results in increased expression of IFNB1 protein (PMID 23535186)
- LRCH4 protein promotes the reaction [lipopolysaccharide, Escherichia coli O111 B4 results in increased expression of IFNB1 mRNA] (PMID 30523158)
- nivalenol inhibits the reaction [lipopolysaccharide, Escherichia coli O111 B4 results in increased expression of IFNB1 mRNA] (PMID 19857559)
- scoparone inhibits the reaction [[lipopolysaccharide, Escherichia coli O111 B4 co-treated with Galactose] results in increased expression of IFNB1 protein] (PMID 23535186)
- 4-(4-((5-(4,5-dimethyl-2-nitrophenyl)-2-furanyl)methylene)-4,5-dihydro-3-methyl-5-oxo-1H-pyrazol-1-yl)benzoic acid inhibits the reaction [[lipopolysaccharide, Escherichia coli O111 B4 co-treated with IFNG protein] results in increased expression of IL12B mRNA] (PMID 26718586)
- 4-(4-((5-(4,5-dimethyl-2-nitrophenyl)-2-furanyl)methylene)-4,5-dihydro-3-methyl-5-oxo-1H-pyrazol-1-yl)benzoic acid inhibits the reaction [[lipopolysaccharide, Escherichia coli O111 B4 co-treated with IFNG protein] results in increased expression of IL1B mRNA] (PMID 26718586)
- 4-(4-((5-(4,5-dimethyl-2-nitrophenyl)-2-furanyl)methylene)-4,5-dihydro-3-methyl-5-oxo-1H-pyrazol-1-yl)benzoic acid inhibits the reaction [[lipopolysaccharide, Escherichia coli O111 B4 co-treated with IFNG protein] results in increased expression of NOS2 mRNA] (PMID 26718586)
- 4-(4-((5-(4,5-dimethyl-2-nitrophenyl)-2-furanyl)methylene)-4,5-dihydro-3-methyl-5-oxo-1H-pyrazol-1-yl)benzoic acid inhibits the reaction [[lipopolysaccharide, Escherichia coli O111 B4 co-treated with IFNG protein] results in increased expression of TNF mRNA] (PMID 26718586)
- Chloroquine inhibits the reaction [lipopolysaccharide, Escherichia coli O111 B4 results in increased secretion of IFNG protein] (PMID 22341560)
- (+)-JQ1 compound inhibits the reaction [[lipopolysaccharide, Escherichia coli O111 B4 co-treated with IFNG protein] results in increased expression of IL10 protein] (PMID 23420887)
- [lipopolysaccharide, Escherichia coli O111 B4 co-treated with IFNG protein] results in increased expression of IL10 protein (PMID 23420887)
- [lipopolysaccharide, Escherichia coli O111 B4 co-treated with IFNG protein] results in increased expression of IL12B mRNA (PMID 26718586)
- [lipopolysaccharide, Escherichia coli O111 B4 co-treated with IFNG protein] results in increased expression of IL1B mRNA (PMID 26718586)
- [lipopolysaccharide, Escherichia coli O111 B4 co-treated with IFNG protein] results in increased expression of IL6 mRNA (PMID 26718586)
- [lipopolysaccharide, Escherichia coli O111 B4 co-treated with IFNG protein] results in increased expression of IL6 protein (PMID 23420887)
- [lipopolysaccharide, Escherichia coli O111 B4 co-treated with IFNG protein] results in increased expression of NOS2 mRNA (PMID 20060843, 26718586)
- [lipopolysaccharide, Escherichia coli O111 B4 co-treated with IFNG protein] results in increased expression of NOS2 protein (PMID 20060843)
- [lipopolysaccharide, Escherichia coli O111 B4 co-treated with IFNG protein] results in increased expression of TNF mRNA (PMID 26718586)
- [lipopolysaccharide, Escherichia coli O111 B4 co-treated with IFNG protein] results in increased expression of TNF protein (PMID 23420887)
- [lipopolysaccharide, Escherichia coli O111 B4 co-treated with IFNG protein] results in increased phosphorylation of JAK1 protein (PMID 20060843)
- [lipopolysaccharide, Escherichia coli O111 B4 co-treated with IFNG protein] results in increased phosphorylation of MAPK1 protein (PMID 20060843)
- [lipopolysaccharide, Escherichia coli O111 B4 co-treated with IFNG protein] results in increased phosphorylation of MAPK3 protein (PMID 20060843)
- [lipopolysaccharide, Escherichia coli O111 B4 co-treated with IFNG protein] results in increased phosphorylation of SRC protein (PMID 20060843)
- [lipopolysaccharide, Escherichia coli O111 B4 co-treated with IFNG protein] results in increased phosphorylation of STAT1 protein (PMID 20060843)
- [lipopolysaccharide, Escherichia coli O111 B4 co-treated with IFNG protein] results in increased phosphorylation of TYK2 protein (PMID 20060843)
- lipopolysaccharide, Escherichia coli O111 B4 promotes the reaction [Cadmium Chloride results in increased expression of IFNG mRNA] (PMID 7536360)
- MYD88 protein affects the reaction [lipopolysaccharide, Escherichia coli O111 B4 results in increased secretion of IFNG protein] (PMID 22341560)
- Quercetin inhibits the reaction [[lipopolysaccharide, Escherichia coli O111 B4 co-treated with IFNG protein] results in increased phosphorylation of JAK1 protein] (PMID 20060843)
- Quercetin inhibits the reaction [[lipopolysaccharide, Escherichia coli O111 B4 co-treated with IFNG protein] results in increased phosphorylation of MAPK1 protein] (PMID 20060843)
- Quercetin inhibits the reaction [[lipopolysaccharide, Escherichia coli O111 B4 co-treated with IFNG protein] results in increased phosphorylation of MAPK3 protein] (PMID 20060843)
- Quercetin inhibits the reaction [[lipopolysaccharide, Escherichia coli O111 B4 co-treated with IFNG protein] results in increased phosphorylation of SRC protein] (PMID 20060843)
- Quercetin inhibits the reaction [[lipopolysaccharide, Escherichia coli O111 B4 co-treated with IFNG protein] results in increased phosphorylation of STAT1 protein] (PMID 20060843)
- Quercetin inhibits the reaction [[lipopolysaccharide, Escherichia coli O111 B4 co-treated with IFNG protein] results in increased phosphorylation of TYK2 protein] (PMID 20060843)
- Vorinostat inhibits the reaction [[lipopolysaccharide, Escherichia coli O111 B4 co-treated with IFNG protein] results in increased expression of NOS2 mRNA] (PMID 26718586)
- Vorinostat promotes the reaction [[lipopolysaccharide, Escherichia coli O111 B4 co-treated with IFNG protein] results in increased expression of IL1B mRNA] (PMID 26718586)
- Vorinostat promotes the reaction [[lipopolysaccharide, Escherichia coli O111 B4 co-treated with IFNG protein] results in increased expression of IL6 mRNA] (PMID 26718586)
- zingerone inhibits the reaction [lipopolysaccharide, Escherichia coli O111 B4 results in increased expression of IFNG protein] (PMID 29289488)
- lipopolysaccharide, Escherichia coli O111 B4 results in increased phosphorylation of and results in increased degradation of IKBKB protein (PMID 28499610)
- Selenium inhibits the reaction [lipopolysaccharide, Escherichia coli O111 B4 results in increased activity of IKBKB protein] (PMID 17439952)
- (3R)-((2,3-dihydro-5-methyl-3-((4-morpholinyl)methyl)pyrrolo-(1,2,3-de)-1,4-benzoxazin-6-yl)(1-naphthalenyl))methanone promotes the reaction [lipopolysaccharide, Escherichia coli O111 B4 results in increased expression of IL10 protein] (PMID 32385136)
- arachidonyl dopamine promotes the reaction [lipopolysaccharide, Escherichia coli O111 B4 results in increased expression of IL10 protein] (PMID 32385136)
- bromotriethylstannane inhibits the reaction [lipopolysaccharide, Escherichia coli O111 B4 results in increased expression of IL10 mRNA] (PMID 33929904)
- Chloroquine inhibits the reaction [lipopolysaccharide, Escherichia coli O111 B4 results in increased secretion of IL10 protein] (PMID 22341560)
- Clodronic Acid inhibits the reaction [lipopolysaccharide, Escherichia coli O111 B4 results in increased expression of IL10 protein] (PMID 32385136)
- Dronabinol promotes the reaction [lipopolysaccharide, Escherichia coli O111 B4 results in increased expression of IL10 protein] (PMID 32385136)
- HU 211 promotes the reaction [lipopolysaccharide, Escherichia coli O111 B4 results in increased expression of IL10 protein] (PMID 32385136)
- (+)-JQ1 compound inhibits the reaction [lipopolysaccharide, Escherichia coli O111 B4 results in increased expression of IL10 mRNA] (PMID 24799421)
- (+)-JQ1 compound inhibits the reaction [lipopolysaccharide, Escherichia coli O111 B4 results in increased expression of IL10 protein] (PMID 23420887)
- LRCH4 protein promotes the reaction [lipopolysaccharide, Escherichia coli O111 B4 results in increased expression of IL10 mRNA] (PMID 30523158)
- methyl palmitate promotes the reaction [lipopolysaccharide, Escherichia coli O111 B4 results in increased secretion of IL10 protein] (PMID 21575650)
- MYD88 protein affects the reaction [lipopolysaccharide, Escherichia coli O111 B4 results in increased secretion of IL10 protein] (PMID 22341560)
- Plant Extracts inhibits the reaction [lipopolysaccharide, Escherichia coli O111 B4 results in increased secretion of IL10 protein] (PMID 21600571)
- Rimonabant inhibits the reaction [Dronabinol promotes the reaction [lipopolysaccharide, Escherichia coli O111 B4 results in increased expression of IL10 protein]] (PMID 32385136)
- SFTPA1 protein promotes the reaction [lipopolysaccharide, Escherichia coli O111 B4 results in increased expression of IL10 protein] (PMID 21865055)
- trimethyltin hydroxide inhibits the reaction [lipopolysaccharide, Escherichia coli O111 B4 results in increased expression of IL10 mRNA] (PMID 33929904)
- [Aluminum co-treated with Copper] inhibits the reaction [lipopolysaccharide, Escherichia coli O111 B4 results in increased expression of IL12B mRNA] (PMID 23690655)
- Caffeine inhibits the reaction [lipopolysaccharide, Escherichia coli O111 B4 results in increased expression of IL12B mRNA] (PMID 26852703)
- monodansylcadaverine promotes the reaction [lipopolysaccharide, Escherichia coli O111 B4 results in increased secretion of IL12B protein] (PMID 22341560)
- MYD88 protein affects the reaction [lipopolysaccharide, Escherichia coli O111 B4 results in increased secretion of IL12B protein] (PMID 22341560)
- N'-(3,4-dihydroxybenzylidene)-3-hydroxy-2-naphthahydrazide promotes the reaction [lipopolysaccharide, Escherichia coli O111 B4 results in increased secretion of IL12B protein] (PMID 22341560)
- TICAM2 protein affects the reaction [lipopolysaccharide, Escherichia coli O111 B4 results in increased secretion of IL12B protein] (PMID 22341560)
- Chloroquine inhibits the reaction [lipopolysaccharide, Escherichia coli O111 B4 results in increased secretion of IL13 protein] (PMID 22341560)
- Chloroquine inhibits the reaction [lipopolysaccharide, Escherichia coli O111 B4 results in increased secretion of IL17A protein] (PMID 22341560)
- Curcumin inhibits the reaction [[Ovalbumin co-treated with lipopolysaccharide, Escherichia coli O111 B4] results in increased expression of IL17A protein] (PMID 34998855)
- MYD88 protein affects the reaction [lipopolysaccharide, Escherichia coli O111 B4 results in increased secretion of IL17A protein] (PMID 22341560)
- N'-(3,4-dihydroxybenzylidene)-3-hydroxy-2-naphthahydrazide inhibits the reaction [lipopolysaccharide, Escherichia coli O111 B4 results in increased secretion of IL17A protein] (PMID 22341560)
- [Ovalbumin co-treated with lipopolysaccharide, Escherichia coli O111 B4] results in increased expression of IL17A protein (PMID 34998855)
- TICAM2 protein affects the reaction [lipopolysaccharide, Escherichia coli O111 B4 results in increased secretion of IL17A protein] (PMID 22341560)
- biochanin A inhibits the reaction [lipopolysaccharide, Escherichia coli O111 B4 results in increased expression of IL18 protein] (PMID 38764152)
- (+)-JQ1 compound inhibits the reaction [lipopolysaccharide, Escherichia coli O111 B4 results in increased expression of IL18 mRNA] (PMID 24799421)
- [lipopolysaccharide, Escherichia coli O111 B4 co-treated with Adenosine Triphosphate] results in increased secretion of IL18 protein (PMID 36577999)
- lonidamine inhibits the reaction [[lipopolysaccharide, Escherichia coli O111 B4 co-treated with Adenosine Triphosphate] results in increased secretion of IL18 protein] (PMID 36577999)
- nuciferine inhibits the reaction [lipopolysaccharide, Escherichia coli O111 B4 results in increased expression of IL18 mRNA] (PMID 36577154)
- nuciferine inhibits the reaction [lipopolysaccharide, Escherichia coli O111 B4 results in increased expression of IL18 protein] (PMID 36577154)
- nuciferine inhibits the reaction [lipopolysaccharide, Escherichia coli O111 B4 results in increased secretion of IL18 protein] (PMID 36577154)
- bromotriethylstannane inhibits the reaction [lipopolysaccharide, Escherichia coli O111 B4 results in increased expression of IL1A mRNA] (PMID 33929904)
- Chloroquine inhibits the reaction [lipopolysaccharide, Escherichia coli O111 B4 results in increased secretion of IL1A protein] (PMID 22341560)
- [lipopolysaccharide, Escherichia coli O111 B4 co-treated with roridin A] affects the expression of IL1A mRNA (PMID 17483119)
- lipopolysaccharide, Escherichia coli O111 B4 promotes the reaction [Cadmium Chloride results in increased expression of IL1A mRNA] (PMID 7536360)
- lipopolysaccharide, Escherichia coli O111 B4 promotes the reaction [Cadmium Chloride results in increased secretion of IL1A protein] (PMID 7536360)
- MYD88 protein affects the reaction [lipopolysaccharide, Escherichia coli O111 B4 results in increased secretion of IL1A protein] (PMID 22341560)
- N'-(3,4-dihydroxybenzylidene)-3-hydroxy-2-naphthahydrazide inhibits the reaction [lipopolysaccharide, Escherichia coli O111 B4 results in increased secretion of IL1A protein] (PMID 22341560)
- trimethyltin hydroxide inhibits the reaction [lipopolysaccharide, Escherichia coli O111 B4 results in increased expression of IL1A mRNA] (PMID 33929904)
- 2',4'-dihydroxy-6'-methoxy-3',5'-dimethylchalcone inhibits the reaction [lipopolysaccharide, Escherichia coli O111 B4 results in increased secretion of IL1B protein] (PMID 31029725)
- 2-(4-morpholinyl)-8-phenyl-4H-1-benzopyran-4-one inhibits the reaction [lipopolysaccharide, Escherichia coli O111 B4 results in increased expression of IL1B protein] (PMID 38729284)
- 2-(7-(3,4-dimethoxyphenyl)imidazo(1,2-c)pyrimidin-5-ylamino)nicotinamide inhibits the reaction [lipopolysaccharide, Escherichia coli O111 B4 results in increased expression of IL1B mRNA] (PMID 35681471)
- 2-(7-(3,4-dimethoxyphenyl)imidazo(1,2-c)pyrimidin-5-ylamino)nicotinamide inhibits the reaction [lipopolysaccharide, Escherichia coli O111 B4 results in increased expression of IL1B protein] (PMID 35681471)
- 2'-benzoyloxycinnamaldehyde inhibits the reaction [lipopolysaccharide, Escherichia coli O111 B4 results in increased expression of IL1B mRNA] (PMID 20933287)
- [3,4-di-O-caffeoylquinic acid co-treated with 3,5-dicaffeoylquinic acid co-treated with 4,5-dicaffeoyl quinic acid] inhibits the reaction [lipopolysaccharide, Escherichia coli O111 B4 results in increased expression of IL1B mRNA] (PMID 30654100)
- [3,4-di-O-caffeoylquinic acid co-treated with 3,5-dicaffeoylquinic acid co-treated with 4,5-dicaffeoyl quinic acid] inhibits the reaction [lipopolysaccharide, Escherichia coli O111 B4 results in increased expression of IL1B protein] (PMID 30654100)
- 5,6,7-trimethoxyflavone inhibits the reaction [lipopolysaccharide, Escherichia coli O111 B4 results in increased expression of IL1B mRNA] (PMID 24161485)
- 5,6,7-trimethoxyflavone inhibits the reaction [lipopolysaccharide, Escherichia coli O111 B4 results in increased expression of IL1B protein] (PMID 24161485)
- [Adenosine Triphosphate co-treated with lipopolysaccharide, Escherichia coli O111 B4] results in increased expression of and results in increased secretion of IL1B protein (PMID 33929904)
- alkannin inhibits the reaction [lipopolysaccharide, Escherichia coli O111 B4 results in increased expression of IL1B protein] (PMID 30924981)
- alpha-cyano-(3,4-dihydroxy)-N-benzylcinnamide inhibits the reaction [lipopolysaccharide, Escherichia coli O111 B4 results in increased secretion of IL1B protein] (PMID 21426947)
- Apigenin inhibits the reaction [lipopolysaccharide, Escherichia coli O111 B4 results in increased expression of IL1B mRNA] (PMID 15985724)
- arctigenin inhibits the reaction [lipopolysaccharide, Escherichia coli O111 B4 results in increased secretion of IL1B protein] (PMID 21426947)
- bicyclol inhibits the reaction [lipopolysaccharide, Escherichia coli O111 B4 results in increased expression of IL1B mRNA] (PMID 38735591)
- biochanin A inhibits the reaction [lipopolysaccharide, Escherichia coli O111 B4 results in increased expression of IL1B protein] (PMID 38764152)
- [bromotriethylstannane co-treated with lipopolysaccharide, Escherichia coli O111 B4] results in increased expression of and results in increased secretion of IL1B protein (PMID 33929904)
- bromotriethylstannane inhibits the reaction [lipopolysaccharide, Escherichia coli O111 B4 results in increased expression of IL1B mRNA] (PMID 33929904)
- Chloroquine inhibits the reaction [lipopolysaccharide, Escherichia coli O111 B4 results in increased secretion of IL1B protein] (PMID 22341560)
- cirsilineol inhibits the reaction [lipopolysaccharide, Escherichia coli O111 B4 results in increased expression of IL1B mRNA] (PMID 33949057)
- cirsilineol inhibits the reaction [lipopolysaccharide, Escherichia coli O111 B4 results in increased expression of IL1B protein] (PMID 33949057)
- Curcumin inhibits the reaction [[Ovalbumin co-treated with lipopolysaccharide, Escherichia coli O111 B4] results in increased expression of IL1B mRNA] (PMID 34998855)
- Curcumin inhibits the reaction [[Ovalbumin co-treated with lipopolysaccharide, Escherichia coli O111 B4] results in increased expression of IL1B protein] (PMID 34998855)
- [Dexamethasone co-treated with Curcumin] inhibits the reaction [[Ovalbumin co-treated with lipopolysaccharide, Escherichia coli O111 B4] results in increased expression of IL1B mRNA] (PMID 34998855)
- [Dexamethasone co-treated with Curcumin] inhibits the reaction [[Ovalbumin co-treated with lipopolysaccharide, Escherichia coli O111 B4] results in increased expression of IL1B protein] (PMID 34998855)
- Dexamethasone inhibits the reaction [lipopolysaccharide, Escherichia coli O111 B4 results in increased expression of IL1B mRNA] (PMID 38729284)
- Dexamethasone inhibits the reaction [lipopolysaccharide, Escherichia coli O111 B4 results in increased expression of IL1B protein] (PMID 30924981, 38729284)
- diallyl disulfide inhibits the reaction [lipopolysaccharide, Escherichia coli O111 B4 results in increased expression of IL1B protein] (PMID 34896185)
- ethyl 6-(N-(2-chloro-4-fluorophenyl)sulfamoyl)cyclohex-1-ene-1-carboxylate inhibits the reaction [lipopolysaccharide, Escherichia coli O111 B4 results in increased expression of IL1B protein] (PMID 34516974)
- fasudil inhibits the reaction [lipopolysaccharide, Escherichia coli O111 B4 results in increased expression of IL1B protein] (PMID 30924981)
- [Formaldehyde affects the susceptibility to lipopolysaccharide, Escherichia coli O111 B4] which affects the expression of IL1B mRNA (PMID 37638564)
- [Formaldehyde affects the susceptibility to lipopolysaccharide, Escherichia coli O111 B4] which affects the expression of IL1B protein (PMID 37638564)
- [Formaldehyde affects the susceptibility to lipopolysaccharide, Escherichia coli O111 B4] which affects the secretion of IL1B protein (PMID 37638564)
- [forsythiaside co-treated with 2-(4-morpholinyl)-8-phenyl-4H-1-benzopyran-4-one] inhibits the reaction [lipopolysaccharide, Escherichia coli O111 B4 results in increased expression of IL1B protein] (PMID 38729284)
- forsythiaside inhibits the reaction [lipopolysaccharide, Escherichia coli O111 B4 results in increased expression of IL1B mRNA] (PMID 38729284)
- forsythiaside inhibits the reaction [lipopolysaccharide, Escherichia coli O111 B4 results in increased expression of IL1B protein] (PMID 38729284)
- [Galactosamine co-treated with lipopolysaccharide, Escherichia coli O111 B4] results in increased expression of IL1B protein (PMID 28125915)
- geldanamycin inhibits the reaction [lipopolysaccharide, Escherichia coli O111 B4 results in increased expression of IL1B mRNA] (PMID 12571865)
- Genistein analog inhibits the reaction [lipopolysaccharide, Escherichia coli O111 B4 results in increased expression of IL1B protein] (PMID 25447760)
- [Glucose co-treated with lipopolysaccharide, Escherichia coli O111 B4] results in increased secretion of IL1B protein (PMID 29753610)
- GSK-J4 inhibits the reaction [lipopolysaccharide, Escherichia coli O111 B4 results in increased expression of and results in increased secretion of IL1B protein] (PMID 36537648)
- harpagide inhibits the reaction [lipopolysaccharide, Escherichia coli O111 B4 results in increased expression of IL1B protein] (PMID 34516974)
- [imoxin co-treated with lipopolysaccharide, Escherichia coli O111 B4] results in decreased cleavage of IL1B protein (PMID 30548229)
- imoxin inhibits the reaction [lipopolysaccharide, Escherichia coli O111 B4 results in increased expression of IL1B mRNA] (PMID 30548229)
- (+)-JQ1 compound inhibits the reaction [lipopolysaccharide, Escherichia coli O111 B4 results in increased expression of IL1B mRNA] (PMID 24799421)
- kaempferol inhibits the reaction [lipopolysaccharide, Escherichia coli O111 B4 results in increased expression of IL1B mRNA] (PMID 15985724)
- [lipopolysaccharide, Escherichia coli O111 B4 co-treated with Adenosine Triphosphate] results in increased secretion of and results in increased cleavage of IL1B protein (PMID 36577999)
- [lipopolysaccharide, Escherichia coli O111 B4 co-treated with Adenosine Triphosphate] results in increased secretion of IL1B protein (PMID 32721574)
- [lipopolysaccharide, Escherichia coli O111 B4 co-treated with Imiquimod] results in increased secretion of IL1B protein (PMID 36577999)
- [lipopolysaccharide, Escherichia coli O111 B4 co-treated with Nigericin] results in increased secretion of IL1B protein (PMID 36577999)
- [lipopolysaccharide, Escherichia coli O111 B4 co-treated with roridin A] affects the expression of IL1B mRNA (PMID 17483119)
- [lipopolysaccharide, Escherichia coli O111 B4 co-treated with Uric Acid] results in increased secretion of IL1B protein (PMID 36577999)
- lipopolysaccharide, Escherichia coli O111 B4 promotes the reaction [Cadmium Chloride results in increased expression of IL1B mRNA] (PMID 7536360)
- lipopolysaccharide, Escherichia coli O111 B4 results in increased expression of and results in increased secretion of IL1B protein (PMID 28606428, 36537648)
- lonidamine inhibits the reaction [[lipopolysaccharide, Escherichia coli O111 B4 co-treated with Adenosine Triphosphate] results in increased secretion of and affects the cleavage of IL1B protein] (PMID 36577999)
- lonidamine inhibits the reaction [[lipopolysaccharide, Escherichia coli O111 B4 co-treated with Imiquimod] results in increased secretion of IL1B protein] (PMID 36577999)
- lonidamine inhibits the reaction [[lipopolysaccharide, Escherichia coli O111 B4 co-treated with Nigericin] results in increased secretion of IL1B protein] (PMID 36577999)
- lonidamine inhibits the reaction [[lipopolysaccharide, Escherichia coli O111 B4 co-treated with Uric Acid] results in increased secretion of IL1B protein] (PMID 36577999)
- LRCH4 protein promotes the reaction [lipopolysaccharide, Escherichia coli O111 B4 results in increased expression of IL1B mRNA] (PMID 30523158)
- mangiferin analog inhibits the reaction [lipopolysaccharide, Escherichia coli O111 B4 results in increased secretion of IL1B protein] (PMID 27474068)
- MYD88 affects the reaction [lipopolysaccharide, Escherichia coli O111 B4 results in increased expression of IL1B mRNA] (PMID 21430222)
- N-(1,2,3,5,6,7-hexahydro-S-indacen-4-ylcarbamoyl)-4-(2-hydroxy-2-propanyl)-2-furansulfonamide inhibits the reaction [[lipopolysaccharide, Escherichia coli O111 B4 co-treated with Adenosine Triphosphate] results in increased secretion of IL1B protein] (PMID 32721574)
- N'-(3,4-dihydroxybenzylidene)-3-hydroxy-2-naphthahydrazide inhibits the reaction [lipopolysaccharide, Escherichia coli O111 B4 results in increased secretion of IL1B protein] (PMID 22341560)
- nilotinib inhibits the reaction [[Galactosamine co-treated with lipopolysaccharide, Escherichia coli O111 B4] results in increased expression of IL1B protein] (PMID 28125915)
- N-(N-(3,5-difluorophenacetyl)alanyl)phenylglycine tert-butyl ester inhibits the reaction [lipopolysaccharide, Escherichia coli O111 B4 results in increased secretion of IL1B protein] (PMID 21843347)
- nuciferine inhibits the reaction [lipopolysaccharide, Escherichia coli O111 B4 results in increased expression of IL1B mRNA] (PMID 36577154)
- nuciferine inhibits the reaction [lipopolysaccharide, Escherichia coli O111 B4 results in increased expression of IL1B protein] (PMID 36577154)
- nuciferine inhibits the reaction [lipopolysaccharide, Escherichia coli O111 B4 results in increased secretion of IL1B protein] (PMID 36577154)
- [Ovalbumin co-treated with lipopolysaccharide, Escherichia coli O111 B4] results in increased expression of IL1B mRNA (PMID 34998855)
- [Ovalbumin co-treated with lipopolysaccharide, Escherichia coli O111 B4] results in increased expression of IL1B protein (PMID 34998855)
- [Palmitic Acid co-treated with lipopolysaccharide, Escherichia coli O111 B4] results in increased secretion of IL1B protein (PMID 29753610)
- p-hydroxycinnamaldehyde inhibits the reaction [lipopolysaccharide, Escherichia coli O111 B4 results in increased expression of IL1B mRNA] (PMID 20933287)
- Plant Extracts inhibits the reaction [lipopolysaccharide, Escherichia coli O111 B4 results in increased secretion of IL1B protein] (PMID 31029725)
